cfdp1 (ZFIN:ZDB-GENE-030131-5736)
Organism: Danio rerio
Type: Gene Ontology causal activity model

Annotated activities:
- cfdp1 acts causally upstream of or within bone mineralization [mutant phenotype: PMID 29107067]
- cfdp1 acts causally upstream of or within cranial skeletal system development [mutant phenotype: PMID 29107067]